Organism: Homo sapiens
Type: enzyme
EC: 1.14.11.27
Location: Nucleus; nucleolus
General function: Involved in DNA binding
Specific function: Histone demethylase that demethylates 'Lys-4' and 'Lys-36' of histone H3, thereby playing a central role in histone code. Preferentially demethylates trimethylated H3 'Lys-4' and dimethylated H3 'Lys-36' residue while it has weak or no activity for mono- and tri-methylated H3 'Lys-36'. Preferentially binds the transcribed region of ribosomal RNA and represses the transcription of ribosomal RNA genes which inhibits cell growth and proliferation. May also serve as a substrate-recognition component of the SCF (SKP1-CUL1-F-box protein)-type E3 ubiquitin ligase complex.
Domains: zf-CXXC (PF02008), F-box; (PF00646), JmjC (PF02373)

Reactions
Protein N(6),N(6)-dimethyl-L-lysine + Oxoglutaric acid + Oxygen = protein N(6)-methyl-L-lysine + Succinic acid + Formaldehyde + CO(2) (experimental data)
Protein N(6)-methyl-L-lysine + Oxoglutaric acid + Oxygen = protein L-lysine + Succinic acid + Formaldehyde + CO(2) (experimental data)
Protein N6,N6-dimethyl-L-lysine + Oxoglutaric acid + Oxygen = Protein lysine + Succinic acid + Formaldehyde + Carbon dioxide (experimental data; R10056)

Associated metabolites
Formaldehyde; L-Lysine; Oxoglutaric acid; Oxygen; Succinic acid; Carbon dioxide

Gene Ontology
Biological process: transcription, DNA-dependent; spermatogenesis; negative regulation of transcription from RNA polymerase II promoter; negative regulation of neuron apoptotic process; midbrain development; histone H3-K36 demethylation; embryonic camera-type eye morphogenesis; fourth ventricle development; histone H2A monoubiquitination; initiation of neural tube closure; lateral ventricle development; midbrain-hindbrain boundary morphogenesis; negative regulation of neural precursor cell proliferation; third ventricle development
Cellular component: nucleus; nucleolus
Function: zinc ion binding; transition metal ion binding; binding; metal ion binding; cation binding; protein binding; nucleic acid binding; dna binding; ion binding
Molecular function: metal ion binding; zinc ion binding; rRNA binding; histone demethylase activity; histone demethylase activity (H3-K36 specific); DNA binding; oxidoreductase activity, acting on single donors with incorporation of molecular oxygen, incorporation of two atoms of oxygen

References
PMID 14702039, PMID 15489334, PMID 19690332, PMID 15302935, PMID 17924679, PMID 17974005, PMID 16362057, PMID 17994099

Protein: Lysine-specific demethylase 2B (gene KDM2B, UniProt Q8NHM5, HMDBP09185, locus 12q24.31); also called CXXC-type zinc finger protein 2, F-box and leucine-rich repeat protein 10, F-box protein FBL10, F-box/LRR-repeat protein 10, JmjC domain-containing histone demethylation protein 1B, Jumonji domain-containing EMSY-interactor methyltransferase motif protein, Protein JEMMA, Protein-containing CXXC domain 2, [Histone-H3]-lysine-36 demethylase 1B